Pathway figure: Impact of COVID-19 on populations living at high altitude: Role of hypoxia-inducible factors (HIFs) signaling pathway in SARS-CoV-2 infection and replication
Paper: The impact of COVID-19 on populations living at high altitude: Role of hypoxia-inducible factors (HIFs) signaling pathway in SARS-CoV-2 infection and replication. Christian Albert Devaux, et al. Front Physiol. 2022;13:960308. PMC9454615, F2
Possible Homo sapiens genes, matched automatically to the figure's text: KEAP1, TRPA1, NOX1
Possible Mus musculus genes, matched automatically to the figure's text: Keap1, oh, 106821731, Trpa1, Src, Nox1

Caption: Schematic diagram illustrating the dual regulation of HIF. At high O2 concentration, HIF-1α is hydroxylated on proline by the prolyl hydroxylase PHD. The ubiquitin ligase VHL targets HIV-1α-OH for polyubiquitinylation and proteosomal degradation. Similarly, hydroxylation of TRP by PHD and asparaginyl hydroxylase FIH targets TRP-OH for ubiquitinylation and proteosomal degradation contributing to homeostasis. Under hypoxia, HIF-1α translocates to the cell nucleus where it forms heterodimers with the HIF-β subunit and binds to the HRE element (the HRE core binding site sequence is 5'-RCGTG-3' with R being a purine) in the promoter of hypoxia-inducible genes and recruits histone acetyltransferases CREB Binding Protein (CBP)/p300. Hypoxia up-regulates ACE1 which contributes to Ang II production through the RAS pathway. Ang II can contribute to hypoxia through binding to AT1R which initiates signaling events including activation of PKC and c-Src that is required for superoxide production by NADPH oxidases (NOX1 and NOX2). NOX2 also stimulates the production of reactive oxygen species (ROS) by mitochondria. HIF-1α nuclear translocation also activates the transient receptor potential ankyrin 1 (TRPA1) gene expression which leads to increase in intracellular Ca2+ and cell injury. In parallel (not shown), Ang II triggers an increase in cytoplasmic Ca2+ that induces NOX5 to generate H2O2. The Kelch-like erythroid cell-derived protein (KEAP1) is a negative regulator of the nuclear factor (erythroid-derived 2)-like 2 (Nrf2). Under hypoxia, KEAP1 is oxidated by ROS. This leads to the nuclear translocation of phosphorylated Nrf2 which maintains oxidative homeostasis in regulating PHD thereby promoting HIF-1α proteasomal degradation. The Nrf2/MAF (MAF BZIP transcription factor) heterodimers also induce transcription of anti-oxidant-response genes through binding to the antioxidant response element (ARE sequence: 5'-TGACNNNGC-3') and reduce both the concentration of ROS and pro-inflammatory cytokines. In addition, chronic hypoxia triggers HIF-dependent down regulation of the ACE2 gene and activation of ADAM17 which leads to cleavage of the ACE2 protein (not shown).
